Level of organisation: Molecular
Upstream events: Inhibition of Plxna2
Downstream events: Decrease, Cell proliferation
Taxa (evidence): zebrafish (high)
Life stages: Larvae (high)
Sex: Unspecific (high)

Name: Overexpression of rasl11b
Key event 1886, AOP-Wiki

Part of:
- Inhibition of Fyna leading to increased mortality via decreased eye size (Microphthalmos) (AOP 399, as key event)

How it works:
Rasl11b is a member of the small GTPase protein family with a high degree of similarity to RAS proteins (Stolle et al., 2007). Predicted to have GTP binding activity and GTPase activity. Involved in mesendoderm development. Predicted to localize to membrane. Is expressed in several structures, including axis; central nervous system; presumptive ectoderm; shield; and tail bud. Orthologous to human RASL11B (RAS like family 11 member B) (ZFIN Gene: Rasl11b, n.d.). The Rasl11b protein is highly conserved among vertebrates, sharing on average 94% homology with its mammalian orthologs (Pézeron et al., 2008)
Rasl11b is highly conserved in vertebrates and is atypical to most Ras-like family members in two ways. First, it is cytosolic and lacks carboxy terminal lipid modification sites which allow for membrane anchoring (Pezeron et al., 2008). Second, it has a lower GTPase activity than Ras, and is more often in its active GTP-bound state (Colicelli, 2004). Ras proteins are well known to be involved in the mitogen-activated protein kinase (MAPK) pathway, therefore, it is hypothesized that Rasl11b acts as a negative regulator of MAPK by outcompeting Ras for its effectors such as Raf, leading to decreases in RPC proliferation seen in morphant zebrafish embryos (Emerson et al., 2017).

How it is measured or detected:
Overexpression can be measured with reverse transcription polymerase chain reaction (RT-PCR). This technique is primarily used to measure the amount of specific RNA which is achieved by monitoring the amplification reaction using fluorescence, a technique called real-time PCR or quantitative PCR (qPCR) (Wong & Medrano, 2005). Combined RT-PCR and qPCR are routinely used for analysis of gene expression.

Taxonomic applicability:
The relationships described herein have been primarily established in zebrafish models (Emerson et al., 2017). Evidence for this KE was also provided for humans (Colicelli, 2004; He et al., 2018).

References:
Colicelli, J. (2004). Human RAS superfamily proteins and related GTPases. Science’s STKE : Signal Transduction Knowledge Environment, 2004(250). https://doi.org/10.1126/stke.2502004re13
Emerson, S. E., St. Clair, R. M., Waldron, A. L., Bruno, S. R., Duong, A., Driscoll, H. E., Ballif, B. A., McFarlane, S., & Ebert, A. M. (2017). Identification of target genes downstream of semaphorin6A/PlexinA2 signaling in zebrafish. Developmental Dynamics, 246(7), 539–549. https://doi.org/10.1002/dvdy.24512
He, H., Dai, J., Zhuo, R., Zhao, J., Wang, H., Sun, F., Zhu, Y., & Xu, D. (2018). Study on the mechanism behind lncRNA MEG3 affecting clear cell renal cell carcinoma by regulating miR-7/RASL11B signaling. Journal of Cellular Physiology, 233(12), 9503–9515. https://doi.org/10.1002/jcp.26849
Pézeron, G., Lambert, G., Dickmeis, T., Strä Hle, U., Dé, F., Rosa, R. M., & Mourrain, P. (2008). Rasl11b Knock Down in Zebrafish Suppresses One-Eyed-Pinhead Mutant Phenotype. PLoS ONE. https://doi.org/10.1371/journal.pone.0001434
Stolle, K., Schnoor, M., Fuellen, G., Spitzer, M., Cullen, P., & Lorkowski, S. (2007). Cloning, genomic organization, and tissue-specific expression of the RASL11B gene. Biochimica et Biophysica Acta - Gene Structure and Expression, 1769(7–8), 514–524. https://doi.org/10.1016/j.bbaexp.2007.05.005
Wong, M. L., & Medrano, J. F. (2005). Real-time PCR for mRNA quantitation. 39(1), 75–85. https://doi.org/10.2144/05391RV01
ZFIN Gene: rasl11b. (n.d.). Retrieved March 19, 2021, from http://zfin.org/ZDB-GENE-040426-793